superpathway of linamarin and lotaustralin biosynthesis

Source: MetaCyc pathway diagram

Processes:
1. a reduced [NADPH-hemoprotein reductase] + val + O2 => N-hydroxy-L-valine + H2O + H+ + an oxidized [NADPH-hemoprotein reductase]
2. a reduced [NADPH-hemoprotein reductase] + O2 + N-hydroxy-L-valine => H2O + an oxidized [NADPH-hemoprotein reductase] + N,N-dihydroxy-L-valine
3. N,N-dihydroxy-L-valine + H+ => (E)-2-methylpropanal-oxime + CO2 + H2O
4. (E)-2-methylpropanal-oxime => (Z)-2-methylpropanal-oxime
5. (Z)-2-methylpropanal-oxime => H2O + 2-methylpropanenitrile
6. a reduced [NADPH-hemoprotein reductase] + 2-methylpropanenitrile + O2 => H2O + 2-hydroxy-2-methylpropanenitrile + an oxidized [NADPH-hemoprotein reductase]
7. UDP-α-D-glucose + 2-hydroxy-2-methylpropanenitrile => H+ + linamarin + UDP
   catalysed by: UDP-glucose:acetone cyanohydrin β-glucosyltransferase (inhibited by Mn2+)
8. O2 + ile + a reduced [NADPH-hemoprotein reductase] => H+ + N-hydroxy-L-isoleucine + H2O + an oxidized [NADPH-hemoprotein reductase]
9. N-hydroxy-L-isoleucine + O2 + a reduced [NADPH-hemoprotein reductase] => an oxidized [NADPH-hemoprotein reductase] + H2O + N,N-dihydroxy-L-isoleucine
10. N,N-dihydroxy-L-isoleucine + H+ => CO2 + (1E,2S)-2-methylbutanal oxime + H2O
11. (1E,2S)-2-methylbutanal oxime => (1Z,2S)-2-methylbutanal oxime
12. (1Z,2S)-2-methylbutanal oxime => H2O + (2S)-methylbutanenitrile
13. O2 + a reduced [NADPH-hemoprotein reductase] + (2S)-methylbutanenitrile => 2-hydroxy-2-methylbutanenitrile + an oxidized [NADPH-hemoprotein reductase] + H2O
14. 2-hydroxy-2-methylbutanenitrile + UDP-α-D-glucose => H+ + lotaustralin + UDP
   catalysed by: UDP-glucose:acetone cyanohydrin β-glucosyltransferase

Identifier: PWY-5991
